# Fluminorex (USAN/INN)
KEGG drug D04210

Properties:
  Formula: C10H9F3N2O
  Exact mass: 230.0667
  Mol weight: 230.19

Efficacy:
  Appetite suppressant

Interactions:
  Drug interaction

Class:
  Gastrointestinal agent
  DG01705  Anoretic

Classification:
  Drug groups > Gastrointestinal agent > DG01705  Anoretic

Comment:
  Anorexic

Cross-references:
  CAS: 720-76-3
  PubChem: 47206156
  ChEBI: 229862
  LigandBox: D04210
  NIKKAJI: J6.947G
